# zeaxanthin glucosyltransferase
KEGG ortholog K14596
Symbol: crtX
EC: 2.4.1.276

Reactions catalysed:
* Zeaxanthin + 2 UDP-glucose <=> Zeaxanthin diglucoside + 2 UDP (R07574)

Pathways:
* Carotenoid biosynthesis (map00906)
* Biosynthesis of secondary metabolites (map01110)

Functional classification:
* KEGG Orthology (KO) > Brite Hierarchies > Protein families: metabolism > Glycosyltransferases
* Enzymes > 2. Transferases > 2.4  Glycosyltransferases > 2.4.1  Hexosyltransferases > 2.4.1.276  zeaxanthin glucosyltransferase
* Glycosyltransferases > Others > Hydrophobic molecule

Genes in model organisms:
* Synechocystis sp. PCC 6803: crtX

Cross-references:
* CAZy: GT1

References:
* Hundle BS et al. Functional expression of zeaxanthin glucosyltransferase from Erwinia herbicola and a proposed uridine diphosphate binding site. Proc Natl Acad Sci U S A 89:9321-5 (1992) PMID:1409639
* Misawa N et al. Elucidation of the Erwinia uredovora carotenoid biosynthetic pathway by functional analysis of gene products expressed in Escherichia coli. J Bacteriol 172:6704-12 (1990) PMID:2254247
